methylnaltrexone
Homo sapiens, Comparative Toxicogenomics Database, MeSH C032257

Methylnaltrexone binds to protein:
- OPRM1 (PMID 17340127)
